RAD9 [nucleoplasm]
Signalling relations curated in SPIKE. Organism: Homo sapiens.
RAD9 [nucleoplasm]

Family with members: RAD9A, RAD9B